# UDP-alpha-D-glucose(2-)
Type: chemical
Organism: Homo sapiens
Identifier: CHEBI:58885

Targets:
- UDP-alpha-D-glucose(2-) (chemical) is a component of α-D-glucosyl-glycogenin (complex). PMID 22160681
- UDP-alpha-D-glucose(2-) (chemical) up-regulates the activity of alpha-D-glucose 1-phosphate(2-) (small molecule) as its precursor. PMID 2011574
- UDP-alpha-D-glucose(2-) (chemical) up-regulates the quantity of α-D-glucosyl-glycogenin (complex) as its precursor. PMID 26882899